Ortholog: oligogalacturonate-specific porin family protein
KEGG ortholog K22110
Symbol: kdgM, kdgN, nanC, ompL

Functional classification:
- KEGG Orthology (KO) > Brite Hierarchies > Protein families: signaling and cellular processes > Transporters
- Transporters > Other transporters > Pores ion channels

Genes in model organisms:
- Escherichia coli K-12 MG1655: ompL, nanC

Cross-references:
- TC: 1.B.35.1 1.B.35.2

References:
- Blot N et al. The oligogalacturonate-specific porin KdgM of Erwinia chrysanthemi belongs to a new porin family. J Biol Chem 277:7936-44 (2002) doi:10.1074/jbc.M109193200
- Giri J et al. Single-channel measurements of an N-acetylneuraminic acid-inducible outer membrane channel in Escherichia coli. Eur Biophys J 41:259-71 (2012) doi:10.1007/s00249-011-0781-5
